# Chrysanthemal + NADP+ + H2O <=> Chrysanthemic acid + NADPH + H+
KEGG reaction R13656

Equation:
Chrysanthemal + NADP+ + H2O <=> Chrysanthemic acid + NADPH + H+
